HIC1 (hypermethylated in cancer 1)
Signalling relations curated in SPIKE. Organism: Homo sapiens.

- Member of: HIC1/SIRT1 (complex); HIC1/CTBP (complex)
- Upstream: SMARCA4 activates (+) the regulation of E2F1 by HIC1 by mrna stability, acting on HIC1 [Zhang 2009, PMID 19015639]
- Upstream: TP53 activates (+) HIC1 by transcription regulation. Automated transfer [Riley 2008, PMID 18431400]
- Upstream: E2F1 activates (+) HIC1 by transcription regulation [Jenal 2009, PMID 19491197]
- Downstream: HIC1 inhibits (-) E2F1 by transcription regulation [Zhang 2009, PMID 19015639]
- Downstream: HIC1 regulates (effect not stated) ACKR3 by transcription regulation [Van Rechem 2009, PMID 19525223]
- Downstream: HIC1 regulates (effect not stated) SIRT1 by transcription regulation [Chen 2005, PMID 16269335]
- Downstream: HIC1 regulates (effect not stated) FGFBP1 by transcription regulation [Briones 2006, PMID 16690027]
- Downstream: HIC1 regulates (effect not stated) ATOH1 by transcription regulation [Briggs 2008, PMID 18347096]
- Interacts with: SMARCA4 [PMID 19015639]; TCF7L2 [PMID 16724116]; TCF4 [PMID 16724116]; ARID1A (IP) [PMID 19486893]; HDAC4 [PMID 17283066]; HIC1 [PMID 10611298]; HIC1 [PMID 10611298]; PIAS1 [PMID 17283066]; SIRT1 [PMID 17283066]; CTNNB1 [PMID 16724116]; EP300 [PMID 17283066]